Regulon: ZCF26 regulon (part 1 of 2)
Species: Candida albicans SC5314
Database: YEASTRACT+
Systematic name: C4_02180C_A
Product: Zcf26p
Targets: 2858 genes: 0 with DNA binding evidence, 2858 with expression evidence, 0 with both
Sign: positive means that the factor raises the gene's expression

RNA-seq analysis - WT vs TF Deletion (indirect evidence; PMID 38905306). Strain SN152. Condition: Grown in Spider medium (1% peptone, 1% yeast extract, 1% mannitol, 0.5% NaCl, and 0.2% K2HPO4) in 12-well polystyrene plates at 37°C for 18 h under biofilm formation conditions. Transcription factor gene deletion. Genes negatively regulated (598):
AAF1, ACE2, ACS1, ADA2, ADAEC, ADP1, AFG3, AFT2, AGO1, AGP3, AHR1, AKL1, ALG7, ALR1, ALS3, ALS4, ALS5, ALS9, ANP1, APC1, ARO80, ASE1, ATC1, ATG15, ATP6,
AUR1, AVT1, BBC1, BCK1, BCR1, BDF1, BEM2, BEM3, BGL22, BIO32, BLM3, BNI1, BNI4, BNR1, BOI2, BRG1, C1_00030C_A, C1_00530C_A, C1_00580W_A, GAC1, C1_01250W_A, HOT1, C1_01460W_A, C1_01590C_A, C1_01840C_A,
C1_02850W_A, C1_03040W_A, C1_03050W_A, TCB3, ARP7, C1_03330C_A, SIP3, C1_03460C_A, C1_03630W_A, NEO1, C1_05120W_A, C1_05200C_A, C1_05280W_A, C1_05380C_A, C1_05750C_A, C1_05900W_A, C1_06320W_A, C1_06510C_A, C1_06530C_A, C1_06670W_A, C1_06700W_A, C1_07010W_A, C1_07220W_A, C1_07440W_A, OSH2,
C1_08700W_A, C1_08900W_A, C1_09430W_A, C1_10140C_A, C1_10250C_A, C1_10350C_A, C1_10440W_A, TCB1, C1_11020W_A, C1_11140W_A, C1_11200W_A, C1_11430W_A, C1_11730W_A, C1_11770C_A, C1_11860W_A, C1_11930W_A, C1_12060C_A, C1_12700W_A, C1_12900W_A, C1_13010W_A, C1_13130C_A, C1_14050C_A, AEP3, C2_00230W_A, C2_00540W_A,
C2_00650W_A, C2_00700W_A, C2_01680C_A, C2_02040W_A, C2_02050C_A, VAM6, C2_02490C_A, C2_02570W_A, C2_02720W_A, C2_03150C_A, C2_03760C_A, C2_04410W_A, C2_04500W_A, C2_05330C_A, C2_05580W_A, C2_05600W_A, C2_05640W_A, C2_05770W_A, C2_05910W_A, C2_06090W_A, C2_06990W_A, C2_07190C_A, C2_08450W_A, C2_08990C_A, C2_09100C_A,
C2_09420W_A, C2_09620W_A, C2_10470C_A, C2_10820C_A, C2_10870W_A, C3_00010C_A, C3_00030C_A, C3_00050C_A, C3_00300W_A, C3_00910W_A, PSP2, C3_02630C_A, C3_02760C_A, C3_02870C_A, DNF1, C3_03260W_A, MSL5, C3_03440C_A, C3_03680W_A, C3_03980C_A, C3_04260W_A, C3_04420W_A, C3_04460W_A, C3_04800C_A, C3_04840C_A,
C3_05020W_A, C3_05110W_A, C3_05410W_A, C3_06150W_A, C3_06630W_A, C3_06710W_A, C3_06940W_A, C3_06950W_A, DRS2, EVP1, C3_07550C_A, C3_07650C_A, C3_07740W_A, C4_00070C_A, C4_00190W_A, C4_00420C_A, C4_00910C_A, C4_00920C_A, C4_01420W_A, C4_01580C_A, C4_01610C_A, ATG11, C4_02160C_A, C4_02960W_A, MGM1,
C4_03130W_A, C4_03230C_A, C4_03530W_A, C4_03560W_A, C4_04010W_A, C4_04190C_A, C4_04240C_A, C4_04250W_A, SAK1, C4_04510W_A, C4_04660C_A, C4_04870C_A, C4_04980W_A, C4_05000W_A, C4_05590W_A, SEG1, C4_05740C_A, C4_05900C_A, NUM11, C4_06140C_A, C4_07080C_A, BRR2, C4_07130W_A, C4_07220C_A, C4_07260W_A,
C5_00230C_A, C5_00380W_A, DNF2, C5_00790C_A, C5_01220W_A, C5_02310C_A, RUT1, C5_03140C_A, C5_03150W_A, C5_03170C_A, C5_03260C_A, C5_04030W_A, C5_04320C_A, C5_04770W_A, C5_04920C_A, C5_05510C_A, C6_00170C_A, OCT1, C6_00540W_A, C6_01550C_A, C6_01590W_A, C6_02090C_A, CMI1, C6_02380W_A, C6_02790C_A,
C6_02930W_A, C6_02980C_A, C6_04140C_A, C6_04190C_A, C6_04370W_A, C6_04410C_A, C6_04470C_A, C6_04650W_A, C7_00210C_A, C7_00230W_A, C7_00260C_A, C7_00410C_A, C7_00430W_A, C7_00630C_A, C7_00830C_A, C7_00880C_A, MSC3, C7_02420C_A, C7_02430C_A, DOA10, C7_03410C_A, C7_03860W_A, C7_04160W_A, C7_04310C_A, CAN1,
CAN2, CAN3, CAS4, CAT1, CCH1, CDC15, CDC20, CDC23, CDC24, CDC39, CDC4, CDC5, CDL1, CDR11, CDR3, CFL2, CHC1, CHK1, CHS1, CHS2, CHS3, CHS5, CHT1, CIS2, CLA4,
CLN3, CM_00250W, CNH1, CNT, COB, COX1, COX2, COX3A, CPH1, CPH2, CPY1, CRH11, CRH12, CR_00010C_A, CR_00230W_A, CR_00420W_A, CR_01130W_A, CR_01170W_A, CR_01220W_A, PRP24, CR_01790C_A, FRK1, CR_02470W_A, CR_02930W_A, CR_03190C_A,
CR_03310C_A, CR_03580C_A, CR_03620C_A, CR_03700C_A, TAF12L, SEC63, BIR1, CR_05350W_A, CR_05460W_A, CR_05500C_A, CR_05980W_A, CR_06030C_A, CR_06140W_A, CR_07250C_A, FUN30, CR_07700W_A, CR_07940W_A, CR_08200C_A, CR_08300C_A, CR_08900C_A, GNP2, CR_09990W_A, CR_10420W_A, CR_10770W_A, CR_10800C_A,
CR_10810C_A, CR_10830C_A, CSA1, CST20, CTA2, CTA3, CTA8, CYB2, CYC3, CYK3, CYM1, DAL81, DAP2, DDC1, DEM1, DHH1, DIT2, DLD1, DUN1, DUR1,2, DUR32, DUR4, DUR7, EAP1, ECM17,
ECM29, ECM33, ECM39, EFG1, EMC9, EPL1, FAA2-3, FAB1, FAD3, FET31, FET33, FGR17, FGR24, FGR29, FGR3, FGR38, FHL1, FLC2, FLO9, FLU1, FOX2, FOX3, FRE10, FRP3, FTR2,
FUN31, GAC2, GAL1, GAL7, GAP2, GAP4, GCA1, GCA2, GCN1, GDB1, GDS1, GIN4, GIT2, GLT1, GNP3, GPI8, GPR1, GPT1, GRF10, GRR1, GSC1, GWT1, GZF3, HAL9, HAP42,
HAP43, HGT1, HGT10, HGT12, HGT14, HGT16, HGT17, HGT19, HGT4, HNM1, BIO5, HOF1, HSL1, HST3, HSX11, HXT5, IFF4, INP51, INT1, IQG1, IRA2, IRE1, ITR1, KAR4, KEL1,
KGD2, KOG1, LCB2, LCB4, LEU3, LIP4, LRG1, MAE1, MAL2, MAL31, MCT1, MDG1, MDL2, MDS3, MEC1, MED15, MEF2, MHP1, MIG1, MLP1, MLT1, MNN15, MNN45, MP65, MPS1,
MSB1, MSB2, MYO2, MYO5, NAD2, NAD3, NAM2, NCE102, NCR1, NIK1, NUP188, OCH1, OPT2, OPY2, OSH3, OSM2, PAN1, PDS5, PEL1, PEX1, PEX6, PGA25, PGA28, PGA31, PGA4,
PGA6, PGA63, PHM5, PHM7, PHR1, PHR2, PIM1, PKH3, PLD1, PMC1, PMT1, PNG2, POM152, POX1, POX1-3, PRP13, PRP5, PRP8, PTC2, PTC7, PUT2, PXA2, PXP2, RAD2, RAD32,
RAD50, RAT1, RAX1, RBT4, REV3, RGA2, RGT1, RIM15, RIM8, RLM1, ROA1, ROT2, RPO21, RPO41, RRNL, RRNS, RXT3, SAC3, SAC7, SAL6, SAS3, SCR1, SEC12, SEC3, SEC7,
SEN1, SET1, SFI1, SFL1, SFL2, SGE1, SGS1, SIM1, SIN3, SIZ1, SKI3, SKN1, SKN7, SLA1, SMC4, SMI1, SNF2, SOG2, SOK1, SPA2, SPO72, SSK1, SSK2, SSN6, STE11,
STE13, STT3, STT4, SUL2, SWE1, SWR1, TAF145, TCC1, TERT, TIP120, TNA1, TOK1, TOM1, TOR1, TRA1, TSC11, TSM1, UGA1, UGA11, ULP3, USO1, VAC7, VPS13, VPS2, VPS33,
VPS36, VPS8, VRP1, WHI3, WOR3, WOR4, WSC2, WSC4, XUT1, YTA6, YVC1, YWP1, ZCF1, ZCF13, ZCF21, ZCF29, ZCF30, ZCF32, ZCF9, ZDS1, ZNC1, tD(GUC)4, tV(UAC)1

RNA-seq analysis - TF Over-expression vs WT (indirect evidence; PMID 38905306). Strain CEC4665. Condition: Grown in Spider medium (1% peptone, 1% yeast extract, 1% mannitol, 0.5% NaCl, and 0.2% K2HPO4) in 12-well polystyrene plates at 37°C for 18 h with shaking at 110 rpm, under biofilm formation conditions. Transcription factor overexpression under 25 μg/ml doxycycline. Genes positively regulated (1096):
AAF1, AAT21, ABC1, ACE2, ACF2, ADAEC, ADH1, AGP2, AHP1, ALG1, ALG8, ALK2, ALO1, ALS1, ALS2, ALS3, ALS5, ALS9, ANT1, APR1, AQY1, ARE2, ARH2, ARO9, ASH1,
ASR1, ASR2, ATC1, ATF1, ATX1, AUT7, AVT7, AYR1, BGL2, BIG1, BIO2, BMT1, BMT3, BMT4, BMT5, BRG1, BUD16, BUD21, BUD6, C1_00020C_A, C1_00030C_A, C1_00310W_A, C1_00410C_A, C1_00530C_A, C1_00830W_A,
TRI1, C1_01040W_A, TSC13, C1_01300W_A, HOT1, C1_01400C_A, C1_01510W_A, C1_01630W_A, C1_01720C_A, C1_01750W_A, C1_01890C_A, C1_01930W_A, C1_01950C_A, C1_02000W_A, C1_02040C_A, C1_02060W_A, ATG5, C1_02210W_A, C1_02270C_A, C1_02330C_A, C1_02470W_A, PMP5, C1_02720W_A, C1_02730W_A, C1_02770W_A,
C1_02780W_A, C1_03050W_A, C1_03120W_A, C1_03150C_A, C1_03240W_A, C1_03460C_A, C1_03510C_A, C1_04460C_A, C1_04470C_A, C1_04590W_A, NEO1, C1_04700C_A, C1_04710C_A, C1_04720W_A, C1_05320C_A, C1_05670W_A, C1_05730W_A, C1_05800C_A, C1_05900W_A, C1_05950C_A, C1_05990C_A, C1_06400C_A, C1_06480C_A, C1_06670W_A, C1_06700W_A,
C1_06800W_A, C1_06820W_A, C1_06830W_A, C1_06870C_A, C1_06920C_A, C1_06980C_A, C1_07010W_A, C1_07210C_A, C1_07440W_A, C1_07450W_A, C1_07530W_A, C1_07640C_A, C1_07990C_A, OSH2, C1_08240C_A, C1_08770W_A, C1_08780W_A, C1_08930C_A, C1_08960W_A, C1_08970W_A, C1_09000W_A, C1_09060C_A, C1_09430W_A, C1_09540W_A, C1_09560C_A,
C1_09610W_A, C1_09980C_A, C1_10140C_A, C1_10280C_A, C1_10350C_A, C1_10360C_A, C1_10440W_A, C1_10500W_A, C1_10750C_A, C1_10820C_A, C1_10910C_A, C1_10960W_A, C1_11050W_A, C1_11080W_A, C1_11140W_A, C1_11200W_A, C1_11270W_A, C1_11280W_A, C1_11410C_A, C1_11570W_A, C1_11580W_A, C1_11670W_A, C1_11730W_A, C1_11780W_A, C1_11850W_A,
C1_12400C_A, C1_12630C_A, C1_12640W_A, C1_12820C_A, C1_12900W_A, C1_12920C_A, C1_12980W_A, C1_12990W_A, C1_13000W_A, C1_13040C_A, C1_13180W_A, C1_13260W_A, C1_13500C_A, C1_13690C_A, C1_14030W_A, APL1, C1_14060W_A, C1_14180W_A, C1_14250C_A, LSM5, RPN11, C1_14470W_A, C1_14480W_A, C1_14520W_A, C1_14550C_A,
C1_14560C_A, C1_14630C_A, C2_00060C_A, C2_00190C_A, C2_00280C_A, C2_00320W_A, C2_00540W_A, C2_00650W_A, C2_00770W_A, C2_00920W_A, C2_00940W_A, C2_01340W_A, C2_01440C_A, C2_01510C_A, C2_01650W_A, C2_01660C_A, C2_01680C_A, C2_01870C_A, C2_02050C_A, C2_02080W_A, C2_02170W_A, C2_02220C_A, C2_02410W_A, C2_02420C_A, C2_02490C_A,
ERI1, C2_02930C_A, C2_03020C_A, C2_03150C_A, C2_03170W_A, C2_03360W_A, MNN42, C2_04450W_A, C2_04480W_A, C2_04610C_A, C2_04670W_A, C2_04830W_A, C2_05130W_A, C2_05330C_A, C2_05380W_A, C2_05420C_A, C2_05600W_A, C2_05670C_A, C2_05810W_A, C2_05910W_A, C2_05980C_A, C2_06320W_A, C2_06430C_A, C2_06560W_A, C2_06570C_A,
C2_06610C_A, C2_06630C_A, C2_06800C_A, C2_06890C_A, HSH49, ZTA1, C2_07200W_A, C2_07280W_A, C2_07290W_A, C2_07370W_A, C2_07440C_A, C2_07630C_A, C2_07760W_A, C2_07910C_A, C2_08160C_A, C2_08200W_A, C2_08450W_A, C2_08530C_A, C2_08620W_A, C2_08990C_A, C2_09000C_A, C2_09030W_A, C2_09480W_A, C2_09590C_A, C2_09810C_A,
C2_09820W_A, C2_09910C_A, C2_10160W_A, MET32, C2_10320C_A, C2_10470C_A, C2_10650W_A, C2_10800W_A, C2_10810W_A, C2_10870W_A, C3_00010C_A, C3_00050C_A, C3_00210C_A, C3_00300W_A, C3_00310C_A, C3_00360W_A, C3_00890C_A, C3_00940W_A, C3_01100W_A, C3_01180C_A, C3_01220W_A, C3_01510W_A, C3_01540W_A, C3_01620W_A, C3_02080W_A,
C3_02090C_A, C3_02140C_A, PSP2, C3_02410C_A, C3_02690C_A, C3_02710W_A, C3_03080W_A, C3_03130C_A, C3_03210W_A, DNF1, C3_03410C_A, C3_03440C_A, C3_03460C_A, C3_03680W_A, C3_03740W_A, C3_04100W_A, C3_04150W_A, C3_04260W_A, C3_04330C_A, C3_04450C_A, C3_04800C_A, C3_04840C_A, C3_05110W_A, C3_05150W_A, C3_05250C_A,
C3_05280C_A, C3_05290C_A, C3_05320W_A, C3_05380W_A, C3_05410W_A, RTK1, C3_05460W_A, C3_05750C_A, C3_05760W_A, C3_05990C_A, C3_06110C_A, C3_06150W_A, C3_06410C_A, C3_06420C_A, C3_06670C_A, C3_06690C_A, C3_06710W_A, C3_06730W_A, C3_06750W_A, C3_06950W_A, C3_07100C_A, C3_07130W_A, C3_07370W_A, C3_07380W_A, C3_07430W_A,
C3_07450C_A, RAD4, C3_07820W_A, C3_07910W_A, C3_07920W_A, C3_07930C_A, C4_00070C_A, C4_00170W_A, C4_00380W_A, C4_00410W_A, C4_00420C_A, C4_00490W_A, C4_00860C_A, C4_01580C_A, C4_01610C_A, C4_01620C_A, C4_01760W_A, C4_01800W_A, C4_01840C_A, C4_01950W_A, C4_02160C_A, C4_02190C_A, C4_02200C_A, C4_02210W_A, C4_02260C_A,
C4_02580W_A, C4_02620C_A, C4_02720C_A, C4_02740W_A, C4_02860W_A, C4_02920W_A, C4_03000C_A, C4_03050C_A, DNF3, C4_03130W_A, C4_03300C_A, CPD2, C4_03370C_A, C4_03530W_A, C4_03600C_A, C4_03700W_A, C4_03960W_A, C4_04190C_A, C4_04200C_A, C4_04240C_A, C4_04330C_A, SAK1, C4_04490C_A, C4_04510W_A, C4_04560C_A,
C4_04670C_A, C4_04760C_A, C4_04800W_A, C4_04860W_A, C4_04930C_A, PIS1, C4_05440C_A, C4_05590W_A, SEG1, C4_05730W_A, C4_05800C_A, C4_05810W_A, C4_05850C_A, C4_06180C_A, C4_06440C_A, C4_06470W_A, C4_06690C_A, C4_06710W_A, MNN46, C4_07160W_A, C4_07170C_A, C5_00040C_A, C5_00090C_A, UBC13, DNF2,
C5_00750C_A, C5_00920W_A, C5_01020C_A, C5_01030W_A, C5_01070C_A, C5_01110W_A, C5_01150C_A, C5_01160C_A, C5_01220W_A, C5_01230C_A, C5_01290C_A, C5_01300C_A, C5_01410C_A, C5_01420W_A, C5_01440C_A, C5_01560C_A, C5_01880C_A, C5_01890W_A, C5_01900C_A, C5_01960C_A, C5_01980C_A, C5_02110W_A, C5_02320C_A, OPY1, SRG1,
C5_02580W_A, C5_02640W_A, C5_02980C_A, C5_03150W_A, C5_03260C_A, C5_03440W_A, C5_03450W_A, C5_03470C_A, C5_03490C_A, C5_03570W_A, C5_03740W_A, C5_03800W_A, C5_03940C_A, C5_03950W_A, C5_04030W_A, C5_04050W_A, C5_04300C_A, C5_04330W_A, C5_04350C_A, C5_04360C_A, C5_04470C_A, C5_04860C_A, C5_05000C_A, C5_05020C_A, C5_05040W_A,
C5_05060C_A, C5_05200C_A, C5_05510C_A, C6_00120W_A, C6_00210W_A, C6_00220C_A, C6_00250W_A, C6_00290W_A, C6_00520W_A, C6_00560W_A, C6_00660C_A, C6_00800C_A, GPX31, C6_00890W_A, C6_00940C_A, C6_01300W_A, C6_01330C_A, C6_01340C_A, C6_01370W_A, C6_01420C_A, C6_01460C_A, C6_01550C_A, C6_01620W_A, C6_02020C_A, C6_02210W_A,
C6_02350C_A, C6_02390W_A, C6_02410W_A, C6_02480W_A, C6_02530C_A, C6_02540C_A, C6_02550W_A, C6_02560W_A, C6_02650C_A, C6_02930W_A, C6_02940C_A, C6_02980C_A, C6_03220W_A, C6_03320W_A, C6_03390W_A, C6_03620C_A, C6_03800C_A, C6_04190C_A, C6_04340W_A, C6_04400W_A, C6_04410C_A, C6_04420W_A, C6_04650W_A, C7_00010C_A, C7_00030W_A,
C7_00040C_A, C7_00060C_A, C7_00070C_A, C7_00150W_A, C7_00220W_A, C7_00270W_A, C7_00330C_A, C7_00430W_A, C7_00830C_A, KEX1, C7_01210C_A, C7_01260W_A, C7_01430C_A, C7_01680C_A, C7_01940C_A, C7_02080W_A, C7_02190W_A, LSM4, C7_02600C_A, C7_02610C_A, DOA10, C7_03030W_A, C7_03050W_A, C7_03140W_A, C7_03260C_A,
C7_03310W_A, C7_03410C_A, C7_03860W_A, C7_04090C_A, C7_04120W_A, C7_04240C_A, C7_04260W_A, C7_04280C_A, CAN1, CAS5, CBR1, CCC2, CCS1, CCW14, CDC19, CDC20, CDC5, CDR3, CEM1, CFL1, CFL2, CFL5, CHO1, CHR1, CHS1,
CHS2, CHS3, CHS4, CHS5, CHS7, CHS8, CHT3, CIP1, CIS2, CLB2, CLG1, CLN3, CMD1, CMK1, CNH1, COF1, COI1, COQ6, COX4, COX7, CPY1, CRH11, CRH12, CRK1, CR_00010C_A,
CR_00090C_A, CR_00290W_A, CR_00340C_A, CR_00350W_A, CR_00380W_A, CR_00420W_A, CR_00470W_A, CR_00670C_A, CR_00810W_A, CR_01260W_A, GPI15, CR_01600C_A, CR_02060W_A, FRK1, CR_02300C_A, CR_02380C_A, CR_02470W_A, CR_02700W_A, CR_03130W_A, CR_03260W_A, VHT1, CR_03310C_A, CR_03320C_A, CR_03580C_A, CR_03600C_A,
CR_03710C_A, CR_04120C_A, CR_04230W_A, CR_04280C_A, CR_04680C_A, CR_04730W_A, CR_04770C_A, CR_05130C_A, CR_05200C_A, CR_05210W_A, CR_05350W_A, CR_05370W_A, CR_05470C_A, CR_05750W_A, CR_05860W_A, CR_06010W_A, CR_06020W_A, CR_06070W_A, CR_06170W_A, CR_06190C_A, CR_06200C_A, CR_06220C_A, CR_06230W_A, CR_06260W_A, CR_06550C_A,
CR_06600C_A, ICE2, CR_06770C_A, CR_06790C_A, ORC5, CR_07160C_A, CR_07460C_A, CR_07470W_A, CR_07480W_A, CR_07660C_A, CR_07690W_A, CR_07700W_A, CR_07820W_A, CR_07830C_A, CR_08040W_A, CR_08140W_A, CR_08200C_A, CR_08280W_A, CR_08350W_A, CR_08470W_A, CR_08580C_A, CR_08900C_A, CR_09140C_A, CR_09350C_A, CR_09490W_A,
CR_09700W_A, CR_09830W_A, CR_09840C_A, CR_10020C_A, CR_10040W_A, CR_10460W_A, BPL1, CR_10640W_A, CR_10800C_A, CR_10810C_A, SMD1, CSA1, CSC25, CSP37, CTA26, CTA3, CTA8, CTF1, CWC22, CWH41, CWH43, CWH8, CYB5, CYK3, CYP5,
DAG7, DAL4, DAL52, DAO2, DAP1, DBF2, DCW1, DDI1, DES1, DFG10, DFG5, DLD1, DOG1, DOT5, DPM2, DUN1, DUR1,2, DUR4, EAP1, EBP7, ECI1, ECM18, ECM3, ECM33, ECM331,
ECM4, ELA1, EMC9, EMP24, ENO1, ERG1, ERG10, ERG11, ERG13, ERG2, ERG24, ERG25, ERG251, ERG26, ERG27, ERG3, ERG4, ERG5, ERG6, ERG7, ERV46, EST1, EXG2, FAA21, FAD2,
FAD3, FBA1, FCA1, FCY2, FCY24, FEN12, FET31, FET33, FET34, FGR14, FGR17, FGR22, FGR29, FGR34, FGR41, FGR46, FHL1, FLC1, FLC2, FLU1, FMA1, FOX3, FRE10, FRE9, FRP1,
FTH1, FTR1, FUR4, FUS1, GAC2, GAT1, GCA1, GCA2, GCS1, GDB1, GDS1, GFA1, GIR2, GLO1, GLO2, GLR1, GLX3, GND1, GPD1, GPD2, GPH1, GPI13, GPM1, GRP2, GST2,
GTT11, GTT12, GZF3, HAL9, HAP43, HEM1, HEM14, HEM15, HET1, HGC1, HGT1, HGT10, HGT2, HGT8, HLJ1, HMG1, HNM1, BIO5, HNT1, HOF1, HOG1, HOM3, HRK1, HRT2, HSP12,
HSP70, HST3, HXT5, IFA21, IFD3, IFE1, IFF6, IFR2, IFU5, INT1, IPP1, IQG1, IRA2, IRS4, JEM1, KAR4, KIN2, KIN3, KIP2, KRE1, KRE9, LAP3, LAP41, LCB4, LEM3,
LHS1, LIG4, LIP6, LIP8, LPG20, LRO1, LYS12, LYS21, MCR1, MSC7, MDG1, MDH1-3, MDR1, MED17, MET4, MET8, MID1, MIH1, MKC1, MLC1, MLH3, MMD1, MNN13, MNN4, MNT1,
MNT2, MOH1, MP65, MRF1, MRR1, MRV5, MSB1, MSN4, MSS4, MTS1, MUC1, MUP1, MUQ1, MVD, NAT5, NCE4, NCP1, NOG2, OLE1, OP4, OPT1, OPT8, ORC3, OSM1, OSM2,
OST1, OXR1, OYE32, PAD1, PDR16, PDR17, PEL1, PEP8, PEX8, PGA1, PGA10, PGA13, PGA14, PGA18, PGA25, PGA26, PGA45, PGA52, PGA55, PGA62, PGA7, PGI1, PGK1, PHO84, PHO88,
PHR2, PIL1, PIR1, PKH2, PLB3, PLB5, PLC2, PMI1, PMR1, PMT4, PNG2, POP3, POS5, POT1, POT1-2, POX1, PPZ1, PRA1, PRC2, PRC3, PRE1, PRE2, PRE8, PRN2, PRN4,
PSD1, PST1, PST3, PTC4, PTC7, PTP1, PTP3, PTR22, QCR7, QDR2, QDR3, RAC1, RAD32, RBP1, RBR3, RBT5, RBT7, RCH1, RCK2, RCT1, RFX1, RHB1, RHD1, RHD3, RHO2,
RHR2, RIB1, RIM8, RLM1, RME1, RMP1, RNR22, ROD1, RPN4, RRN11, RRP42, RTA2, RTA3, RUB1, RVS161, RXT3, SAC6, SAC7, SAP10, SAP9, SAR1, SCH9, SCR1, SCS7, SCT2,
SCW11, SEC12, SEC4, SEC61, SEF1, SEN2, SEO1, SET2, SET3, SET6, SIM1, SIT1, SIZ1, SKN2, SKO1, SLA1, SLD1, SLF1, SLR1, SLU7, SNG3, SNL1, SNR52, SOD1, SOD2,
SOD3, SOK1, SOL3, SPC3, SPF1, SPO1, SPO7, SRP101, SRR1, SSN6, SSR1, SSU1, STE24, STE50, STP1, SUR7, SYG1, TAC1, TAL1, TCC1, TDH3, TEF4, TES1, TFS1, TGL99,
TIP1, TLO13, TLO16, TLO5, TLO8, TNA1, TOK1, TPI1, TPK1, TPK2, TPO3, TPO4, TPS3, TRX1, TVP18, UBA4, UBC15, UGA2, UPC2, URA1, USO6, VAN1, VID27, VMA11, VMA4,
VPS21, VPS22, VPS23, VPS24, VTI1, WBP1, WH11, WHI3, WOR4, WSC2, WSC4, XKS1, XOG1, XUT1, YCP4, YDC1, YIM1, YMC1, YMX6, ZCF10, ZCF11, ZCF21, ZCF24, ZCF25, ZCF26,
